Proposed neutrophil functions in the inflammatory and tumor microenvironment (TME)
Neutrophils in cancer: from immune defense to tumor promotion. Zhen Wang, et al. Cancer Biol Med. 2025 Jun 15;22(6). PMC12240196, F1

Proposed neutrophil functions in the inflammatory and tumor microenvironment (TME). (Figure middle) Neutrophils undergo maturation in the bone marrow (BM) under the combined stimulation of granulocyte colony-stimulating factor (G-CSF), granulocyte-macrophage colony-stimulating factor (GM-CSF), and interleukin-3 (IL-3). As myeloid progenitors develop, upregulation of CXCR2 and downregulation of CXCR4 occur. The whole maturation process, which is characterized by distinct changes in cell size, nuclear morphology, and granule content, progresses through six sequential stages: myeloblasts; promyelocytes; myelocytes; metamyelocytes; band cells; and mature polymorphonuclear (PMN) leukocytes. Once matured, granulocytes reside in the BM and establish a storage pool in other organs, such as the lungs, liver, spleen, and lymph nodes, standing by and ready to enter the peripheral blood for systemic recycling. In response to infection, inflammation, or tumor-derived signals, mature neutrophils are mobilized from the BM pool or other organ pools into the peripheral blood (PB). In contrast, peripheral mature neutrophils will be gradually aging and return to the BM for the last clearance. (Figure left) It is known that the tumor microenvironment (TME) is a typically hypoxia position, where activated intracellular hypoxia-inducible factor 2α (HIF2α) induces alteration of the cellular metabolic pathway and the accumulation of some hypoxia-induced factors and chemokines, like high-mobility-group box-1 (HMGB-1), oxysterols, 14,15-epoxyeicosatrienoic acid (14,15-EET), semaphorin 3E, exosomes, and IL-1β, IL-17, and IL-23. In addition, tumor cells and other stromal cells actively recruit neutrophils. Upon crossing the blood vessel, those recruited neutrophils are regulated by surrounding chemokines, some of which are C-X-C motif chemokine ligand 1 (CXCL1), CXCL2, CXCL5, CXCL8, and CXCL12, to recognize, adhere, or kill tumor cells cooperating with other immune effector cells. However, evidence to date supports that tumor-associated neutrophils (TANs) are modified by tumor cells to promote tumor progression rather than to kill tumors. (Figure right) With respect to the inflammatory microenvironment, injured or infectious tissue releases various chemokines or proteins, like complement component 3a (C3a), complement component 5a (C5a), formyl-methionyl-leucyl-phenylalanine (fMLP), leukotriene B4 (LTB4), and platelets. In response, neutrophils migrate from storage pools to the inflamed tissue by rolling, crawling, and transendothelial migration (TEM) within the PB. This process relies on cytoskeletal rearrangement, which is facilitated by structures. Recruited neutrophils have a crucial role in inflammation regulation at the pathologic site. First, neutrophils rapidly initiate a respiratory burst that consumes a large amount of oxygen and produces reactive oxygen species (ROS), such as hydrogen peroxide (H2O2), hydroxyl radical (.OH), and hypochlorous acid (HOCl), which directly kill the pathogens or diseased cells. Additionally, neutrophils carry out phagocytosis during which neutrophils extend pseudopods to surround and engulf target pathogens or cells to form a phagosome. This mechanism also eliminates engulfed materials directly. Moreover, neutrophils undergo degranulation to regulate the immune environment. During degranulation, neutrophils will release a variety of intracellular enzymes, like elastase and myeloperoxidase, to the extracellular matrix, which can degrade the cell walls or harmful components involved in regulating inflammation. Furthermore, neutrophil extracellular traps (NETs) formation is another latest way to limit the spread of pathogenic microorganisms. NETs release chromatin and antibacterial proteins into the extracellular space to establish a net-like structure that can capture and degrade microorganisms and debris. Finally, after fulfilling PMN leukocyte functions, spent PMN leukocytes with a decrease in proinflammatory capacity undergo apoptosis and are removed by macrophages, which is like what occurs in tumor settings. Alternatively, PMN leukocytes will reverse the TEM process back to the PB for the next mobilization. 14,15-EET, 14,15-epoxyeicosatrienoic acid; BM, bone marrow; C3a, complement component 3a; C5a, complement component 5a; CXCL1, C-X-C motif chemokine ligand 1; fMLP, formyl-methionyl-leucyl-phenylalanine; G-CSF, granulocyte colony-stimulating factor; GM-CSF, granulocyte-macrophage colony-stimulating factor; H2O2, hydrogen peroxide; HIF2α, hypoxia-inducible factor 2α; HMGB-1, high-mobility-group box-1; HOCl, hypochlorous acid; IL-3, interleukin-3; LTB4, leukotriene B4; NETs, neutrophil extracellular traps;. OH, hydroxyl radical; PMNs, polymorphonuclear leukocytes; PB, peripheral blood; ROS, reactive oxygen species; TANs, tumor-associated neutrophils; TEM, transendothelial migration; TME, tumor microenvironment

Automatic matches of the figure's words to Homo sapiens gene names (unchecked): HMGB1, IL1A, IL1B, EPAS1, IL37, IL23A, IL17A, CSF3, CSF2, IL3, CXCL10, CXCL11, CXCL12, CXCL13, CXCL14, CXCL9, PF4, CXCL1, CXCL2, CXCL3, CXCL5, CXCL6, CXCL8, PPBP, CYLD, TNMD, MFT2, C3, ERVK-2, C5, C5AR1, FPR1, CXCR2
